Relations of Homo sapiens RETREG1 in Comparative Toxicogenomics Database, through Pathway Commons
Pathway Commons computed the links between genes from records about chemicals. Many just mean that two genes share a chemical or a treatment in the cited papers.

RETREG1 has its expression controlled by EGF [PMID 24758408]; ESR2 [PMID 19059307]; INS [PMID 28628672]; NOG [PMID 27188386]; PPARA [PMID 19710929]; TGFB1 [PMID 30165855].
RETREG1 is affected by 17beta-estradiol [PMID 17404688, 20660070, 23019147, 24758408, 30165855]; 3-isobutyl-1-methyl-7H-xanthine [PMID 28628672]; 4,4'-sulfonyldiphenol [PMID 31601247]; O-methyleugenol [PMID 32234424]; S-(1,2-dichlorovinyl)-L-cysteine [PMID 35811015]; Vitamin E [PMID 19244175]; aflatoxin B1 [PMID 27153756, 30157460]; aristolochic acid A [PMID 33212167]; benzo[a]pyrene [PMID 19770486, 22228805, 27901495, 32234424]; carbamazepine [PMID 25979313]; cisplatin [PMID 27392435, 27594783]; cobalt dichloride [PMID 19376846]; cyclosporin A [PMID 27989131]; dexamethasone [PMID 25047013, 28628672]; dorsomorphin [PMID 27188386]; doxorubicin [PMID 29803840]; indometacin [PMID 28628672]; iron dichloride [PMID 35984750]; isotretinoin [PMID 20436886]; lead(0) [PMID 28903495]; menadione [PMID 20044591]; mercury dibromide [PMID 26272509, 27188386]; methylmercury chloride [PMID 28001369]; nickel sulfate [PMID 22714537]; paracetamol [PMID 29067470].
RETREG1 is affected by phenylmercury acetate [PMID 26272509, 27188386]; pirinixic acid [PMID 19710929]; potassium chromate [PMID 22714537]; progesterone [PMID 17404688, 20660070]; propanal [PMID 26079696]; raloxifene hydrochloride [PMID 19059307]; silicon dioxide [PMID 25895662]; tamoxifen [PMID 19059307]; temozolomide [PMID 31758290]; trichostatin A [PMID 24935251]; valproic acid [PMID 19101580, 23179753, 24383497, 24935251, 25064622, 25979313 and 4 more]; zoledronic acid [PMID 24714768].